solute carrier family 35, member G
KEGG ortholog K28433
Symbol: SLC35G

Genes in model organisms:
Homo sapiens (human): SLC35G3, SLC35G1, SLC35G6, SLC35G4, SLC35G2, SLC35G5
Drosophila melanogaster (fruit fly): CG5281
Rattus norvegicus (rat): Slc35g1, Slc35g2, Slc35g3
